Transport of glucose
KEGG network element N00818, Homo sapiens
Type: Reference

## Definition
Glc -- SLC2A2 -> Glc(blood)

## Steps
(1) Glc (D-Glucose) is converted or moved to Glc(blood) (D-Glucose) by SLC2A2.

## Metabolites
- D-Glucose (C00031)

## Genes
- SLC2A2; solute carrier family 2 member 2 (GeneID 6514)

## Network maps
- Glycogen metabolism (nt06017)
